Tricarboxylic acid cycle in Anaeromyxobacter sp. (strain K)

Class: Carbohydrate metabolism

Sub-pathway: succinate from succinyl-CoA (ligase route)
Step 1 of 1: Succinate--CoA ligase [ADP-forming] subunit beta, gene sucC (AnaeK_2233), UniProt B4UDP4, EC 6.2.1.5
  succinyl-CoA + ADP + phosphate => succinate + ATP + CoA [RHEA:17661]
  succinyl-CoA + GDP + phosphate => GTP + succinate + CoA [RHEA:22120]
  Cofactors: Mg(2+)
  Function: Succinyl-CoA synthetase functions in the citric acid cycle (TCA), coupling the hydrolysis of succinyl-CoA to the synthesis of either ATP or GTP and thus represents the only step of substrate-level phosphorylation in the TCA. The beta subunit provides nucleotide specificity of the enzyme and binds the substrate succinate, while the binding sites for coenzyme A and phosphate are found in the alpha subunit.
  Evidence for the pathway: by sequence model
